A drug

## Properties
- Formula: C14H17NO2. HCl
- Exact mass: 267.1026
- Mol weight: 267.75

## Efficacy
- Antidepressant

## Targets
- SLC6A4 (HTT)
- SLC6A2 (NAT1)

## Pathways of the targets
- Synaptic vesicle cycle (hsa04721)
- Serotonergic synapse (hsa04726)

This drug is Indeloxazine hydrochloride (JAN/USAN).
KEGG drug D02170

## Classification
- Target-based classification of drugs > Transporters > Solute carrier family > SLC6 > SLC6A2 (NAT1)
- Target-based classification of drugs > Transporters > Solute carrier family > SLC6 > SLC6A4 (HTT)

## Comment
- Chemical structure group: DG02869

## Cross-references
- CAS: 65043-22-3
- PubChem: 7849231
- LigandBox: D02170
- J-GLOBAL: J304.815B
